Candidate Homo sapiens genes, from OCR of the figure and alias matching: MAPK10, CGA, LHB, MAPK11, MAPK9, EREG, MAPK3, MAPK1, AREG, MAPK13, MAPK8, MAPK14, MAPK12

Caption: Schematic diagram depicting signalling pathway in the follicle after LH peak leading to the resumption of meiosis in oocytes. AREG, amphiregulin; EREG, epiregulin; MAPK, mitogen-activated protein kinase.
Paper: Prophase I arrest and progression to metaphase I in mouse oocytes: comparison of resumption of meiosis and recovery from G2-arrest in somatic cells. Petr Solc, et al. Mol Hum Reprod. 2010 Sep;16(9):654-664. PMC2930517, F5
Pathway figure: Schematic diagram depicting signalling pathway in the follicle after LH peak leading to the resumption of meiosis in oocytes
